Organism: Homo sapiens
Source: miRTarBase
Content: experimentally tested microRNA to target interactions; genes are those of the organism named

Weak evidence from HITS-CLIP, PMID 19536157 (1):
- WNT4 (Wnt family member 4)

Weak evidence from HITS-CLIP, PMID 23824327 (2):
DPF3, ZNF91

Weak evidence from HITS-CLIP, PMID 27418678 (2):
- KDSR (3-ketodihydrosphingosine reductase)
- TTL (tubulin tyrosine ligase)

Weak evidence from PAR-CLIP, PMID 23592263 (2):
SLC27A1 CEBPD

Weak evidence from PAR-CLIP, PMID 24398324 (1):
- BTG2 (BTG anti-proliferation factor 2)

Weak evidence from PAR-CLIP, PMID 26701625 (1):
- SKI (SKI proto-oncogene)

microRNA: hsa-miR-6872-5p
